# eas, easily shocked (Drosophila melanogaster)

Lipid-related gene in the LIPID MAPS Proteome Database (LMP008928). Gene ID 32585. UniProt P54352, X2JFQ7.

Synonyms: ala; CG3525; Dmel\CG3525; EP770; EtnK; PC80; RE10142; RH11
Map Location: 14B7-14B7
EC Number: 2.7.1.82
Catalytic Activity: ATP + ethanolamine = ADP + O- phosphoethanolamine.
Disruption Phenotype: Bang sensitive phenotype; induction of paralysis with electrical stimulation results in a brief seizure, followed by a failure of the muscles to respond to giant fiber stimulation. This is due to an excitability defect caused by altered membrane phospholipid composition. {ECO:0000269 PubMed:7923374}.
Function: Highly specific for ethanolamine phosphorylation. May be a rate-controlling step in phosphatidylethanolamine biosynthesis. {ECO:0000269 PubMed:7923374}.
Pathway: Phospholipid metabolism; phosphatidylethanolamine biosynthesis; phosphatidylethanolamine from ethanolamine: step 1/3. {ECO:0000269 PubMed:7923374}.
Similarity: Belongs to the choline/ethanolamine kinase family. {ECO:0000305}.
Subcellular Location: Cytoplasm {ECO:0000250}.
KEGG pathways: Glycerophospholipid metabolism; Metabolic pathways; Phosphatidylethanolamine (PE) biosynthesis, ethanolamine => PE
GO function: ATP binding (IEA); choline kinase activity (NAS); ethanolamine kinase activity (IDA)
GO process: associative learning (TAS); asymmetric neuroblast division (IMP); brain development (IMP); CDP-choline pathway (NAS); habituation (TAS); long-term memory (TAS); mechanosensory behavior (IMP); mushroom body development (IMP); phosphatidylethanolamine biosynthetic process (IEA); phosphatidylethanolamine metabolic process (IDA); phosphorylation (NAS); response to hypoxia (IDA); response to mechanical stimulus (IMP)
GO component: cytoplasm (IEA)
Domains: Protein kinase-like domain